SPAG5
Type: protein
Organism: Homo sapiens
Identifier: Q96R06
Protein name: Sperm-associated antigen 5

Targets:
1. SPAG5 up-regulates the activity of CENPE (indirect). PMID 17664331
2. SPAG5 up-regulates the activity of CENPF (indirect). PMID 17664331
3. SPAG5 up-regulates the activity of CDK5RAP2 by relocalization. PMID 26297806